Kinetic measurements of one enzymatic reaction
Homo sapiens: acid phosphatase (EC 3.1.3.2), ACP5 (P13686). Source: Purification and characterization of a tartrate-resistant acid phosphatase from human osteoclastomas (PMID 2775236).
  forward direction; tissue osteoclastoma cell; rate law Michaelis-Menten; pH 5.7, 25 °C; kcat/Km(TDP) 146 M^-1 s^-1, concentration(unknown compound) 0.00025 to 0.004 M, concentration(TDP) 0.00025 to 0.004 M, kcat 69 s^-1, Km(TDP) 0.000476 M

Reaction: H2O + TDP <-> Phosphate + Thiamine monophosphate (SABIO-RK)